YOR032W-A (SGD:S000028710)
Organism: Saccharomyces cerevisiae S288C
Type: Gene Ontology causal activity model

Annotated activities:
- YOR032W-A has no recorded biological process [GO_REF:0000015]
- YOR032W-A has no recorded molecular function [GO_REF:0000015]
Other statements:
- YOR032W-A (located in endoplasmic reticulum) [PMID 26928762]